CHCHD2: pathway-derived functional interactions
Reactome functional interaction network. Organism: Homo sapiens.

CHCHD2 is acted on by [catalysis] CHCHD4, GFER.
CHCHD2 is acted on by [expression control] CTCF, GABPA, PBX3, TAL1.
CHCHD2 is functionally linked, without direction, to [same complex, shared input] YME1L1.